Organism: Homo sapiens

Regulation collected from pathway and interaction resources:
- NRDC (Nardilysin) activates [this gene product] [HPRD, Wang; PMID 12590613]
- Signalling regulators without a cited paper, each inhibits [this gene product]: ADM [Wang]
- Signalling regulators without a cited paper, each activates [this gene product]: CNTF, FGF2, GAST, JUN, LBP, MMP2, NKX2-1, PTH, PTRH1, SLC52A1 [Wang]
- Signalling regulators without a cited paper, each acts on [this gene product]: PTK2B [PhosphoPoint]
- CREB1 (Cyclic AMP-responsive element-binding protein 1) induces transcription of [this gene product] [ExTRI, GEREDB, NTNU.Curated, RegNetwork, TRED, DoRothEA confidence D; PMID 20534813]
- GATA4 (Transcription factor GATA-4) induces transcription of [this gene product] [NTNU.Curated; PMID 11983708]
- NKX2-5 (Homeobox protein Nkx-2.5) induces transcription of [this gene product] [NTNU.Curated; PMID 11983708]
- PAX9 (Paired box protein Pax-9) induces transcription of [this gene product] [ExTRI, NTNU.Curated; PMID 17412341]
- PGR (Progesterone receptor) induces transcription of [this gene product] [ExTRI, NTNU.Curated; PMID 9724048]
- RREB1 (Ras-responsive element-binding protein 1) induces transcription of [this gene product] [ExTRI, NTNU.Curated; PMID 9427563]
- SRF (Serum response factor) induces transcription of [this gene product] [ExTRI, NTNU.Curated; PMID 11983708]
- Small molecules without a cited paper, each acts on [this gene product]: 5865 [CancerDrugsDB]
- Binding partners, no direction known: [this gene product] [HPRD, IntAct; PMID 10754330, 11389975, 23395606]; [this gene product] [HPRD, IntAct; PMID 10754330, 11389975, 23395606]

Intercellular roles and location: ecm, extracellular, intracellular, ligand, secreted

Target: CALCA
Identifier: P01258
Protein name: Calcitonin